# C5x-C6a:N1x+*-*+O6a:C1y+O5x-C1c+O6a; C5x-C6a:N1x+*-*+O6a:C1y+O5x-C1c+O6a
KEGG reaction class RC02132 (atom-type changes at the reaction centre, the different atoms and the matched atoms)

Substrate-product pairs:
* Methylmalonate / 5-Methylbarbiturate

Reactions:
* 5-Methylbarbiturate + 2 H2O <=> Methylmalonate + Urea (R03870)
